Reaction: (2E)-2-hydroxypenta-2,4-dienoate (MNXM1107795) + H(+) (MNXM1) + fumarate (MNXM737340) = 2-Hydroxy-6-ketononatrienedioate (MNXM1371005) + H2O (WATER)
Mass and charge balanced.
Compounds:
- (2E)-2-hydroxypenta-2,4-dienoate (MNXM1107795; chebi:60886), C5H5O3, charge -1, SMILES C=C/C=C(/O)C(=O)[O-]
- H(+) (MNXM1; mnx:PROTON), H, charge 1, SMILES [H+]
- fumarate (MNXM737340; chebi:29806), C4H2O4, charge -2, SMILES O=C([O-])/C=C/C(=O)[O-]
- 2-Hydroxy-6-ketononatrienedioate (MNXM1371005; seedM:cpd09255), C9H6O6, charge -2, SMILES O=C([O-])/C=C/C(=O)CC=CC(=O)C(=O)[O-]
- H2O (WATER; mnx:WATER), H2O, charge 0, SMILES [H]O[H]

The same reaction in each source database:
- ModelSEED: H2O + 2-Hydroxy-6-ketononatrienedioate = H+ + Fumarate + Oxopent-4-enoate

Names: R06789; (2E,4Z)-2-hydroxy-6-oxona-2,4-dienedioate succinylhydrolase; (2Z,4E,7E)-2-Hydroxy-6-oxonona-2,4,7-triene-1,9-dioate fumarylhydrolase; 2-hydroxy-6-ketononotrienedioate hydrolase; 2-hydroxy-6-oxonona-2,4-dienedioate hydrolase; mhpC (gene name)
EC numbers: 3.7.1.-; 3.7.1.14 (2-hydroxy-6-oxonona-2,4-dienedioate hydrolase)
Source identifiers: ModelSEED rxn04604
MetaNetX MNXR145219
